A KEGG ortholog group

## Reactions catalysed
  O-Succinyl-L-homoserine + Hydrogen sulfide <=> L-Homocysteine + Succinate (R01288)

## Pathways
  Cysteine and methionine metabolism (map00270)
  Sulfur metabolism (map00920)
  Metabolic pathways (map01100)
  Microbial metabolism in diverse environments (map01120)

Name of this ortholog: O-succinylhomoserine sulfhydrylase
KEGG ortholog K10764
Symbol: metZ
EC: 2.5.1.-

## Genes in model organisms
  Mycobacterium tuberculosis H37Rv: metZ
  Pseudomonas aeruginosa PAO1: metZ

## Cross-references
  COG: COG0626

## References
  Foglino M et al. A direct sulfhydrylation pathway is used for methionine biosynthesis in Pseudomonas aeruginosa. Microbiology 141 ( Pt 2):431-9 (1995) PMID:7704274
